A KEGG ortholog group

Functional classification:
  KEGG Orthology (KO) > Brite Hierarchies > Protein families: genetic information processing > Ribosome biogenesis
  Enzymes > 2. Transferases > 2.1  Transferring one-carbon groups > 2.1.1  Methyltransferases > 2.1.1.208  this ortholog
  Ribosome biogenesis > Prokaryotic type > rRNA modification factors > 23S rRNA modification factors

This ortholog is 23S rRNA (uridine2479-2'-O)-methyltransferase.
KEGG ortholog K21514
Symbol: aviRb
EC: 2.1.1.208

Cross-references:
  COG: COG0566

References:
  Weitnauer G et al. An ATP-binding cassette transporter and two rRNA methyltransferases are involved in resistance to avilamycin in the producer organism Streptomyces viridochromogenes Tu57. Antimicrob Agents Chemother 45:690-5 (2001) doi:10.1128/AAC.45.3.690-695.2001
